Pathway: protoporphyrin-IX biosynthesis
Organism: Caldivirga maquilingensis (strain ATCC 700844 / DSM 13496 / JCM 10307 / IC-167)

Class: Porphyrin-containing compound metabolism

Sub-pathway: 5-aminolevulinate from L-glutamyl-tRNA(Glu)
Step 1 of 2: Glutamyl-tRNA reductase, gene hemA (Cmaq_1730), UniProt A8MAH6, EC 1.2.1.70
  (S)-4-amino-5-oxopentanoate + tRNA(Glu) + NADP(+) = L-glutamyl-tRNA(Glu) + NADPH + H(+) [RHEA:12344]
  Evidence for the pathway: by sequence model
Step 2 of 2: Glutamate-1-semialdehyde 2,1-aminomutase, gene hemL (Cmaq_1413), UniProt A8M919, EC 5.4.3.8
  (S)-4-amino-5-oxopentanoate = 5-aminolevulinate [RHEA:14265]
  Cofactors: pyridoxal 5'-phosphate
  Location: Cytoplasm
  Evidence for the pathway: by sequence model

Sub-pathway: coproporphyrinogen-III from 5-aminolevulinate
Step 2 of 4: Probable porphobilinogen deaminase, gene hemC (Cmaq_1121), UniProt A8MDU3, EC 2.5.1.61
  4 porphobilinogen + H2O = hydroxymethylbilane + 4 NH4(+) [RHEA:13185]
  Cofactors: dipyrromethane
  Evidence for the pathway: by sequence model
